Organism: multiple species (generic pathway)

Steps (the source gives no order; links and order are inferred where one step's product is used by another):

(1) State transition
Inputs: HCO3 + H2O + glutamine + 2 ATP
Outputs: glutamate + PO4 + 2 ADP + carbomoyl-phosphate
Catalysed by: Carbamoyl phosphate synthetase
Where:
  Carbamoyl phosphate synthetase: family of Homo sapiens CPS1, CAD; Anopheles gambiae AGAP000300; Aquifex aeolicus VF5 carA; Arabidopsis thaliana CARB, CARA; Aspergillus nidulans FGSC A4 pyrABCN; Bacillus subtilis subsp. subtilis str. 168 carA, carB, pyrAA, pyrAB; Bos taurus CAD, CPS1; Caenorhabditis elegans pyr-1; Canis lupus familiaris CPS1, CAD; Deinococcus radiodurans R1 = ATCC 13939 = DSM 20539 carB, carA; Drosophila melanogaster r; Escherichia coli K-12 carA, carB; Fusobacterium nucleatum subsp. nucleatum ATCC 25586 carA, carB; Halobacterium salinarum NRC-1 carA, carB; Macaca mulatta CPS1, CAD; Methanocaldococcus jannaschii DSM 2661 carA; Methanosarcina acetivorans C2A carB, carA; Monodelphis domestica CPS1, CAD; Mus musculus Cad, Cps1; Mycobacterium tuberculosis H37Rv carA, carB; Neurospora crassa OR74A arg-2; Ornithorhynchus anatinus CPS1; Pan troglodytes CAD, CPS1; Pseudomonas aeruginosa PAO1 carA, carB; Pyrobaculum aerophilum str. IM2 carA, carB; Rattus norvegicus Cad, Cps1; Saccharolobus solfataricus P2 carA, carB; Saccharomyces cerevisiae S288C CPA2, CPA1, URA2; Schizosaccharomyces pombe 972h- arg4, ura1, arg5; Streptomyces coelicolor A3(2) carB, carA; Synechocystis sp. PCC 6803 substr. Kazusa carA, carB; Thermotoga maritima MSB8 carA, carB
Followed by: step 2

(2) State transition
Inputs: aspartate + carbomoyl-phosphate
Outputs: PO4 + carbamoyl-aspartate
Catalysed by: Aspartate carbamoyltransferase
Where:
  Aspartate carbamoyltransferase: family of Aquifex aeolicus VF5 pyrB; Arabidopsis thaliana PYRB; Bacillus subtilis subsp. subtilis str. 168 pyrB; Deinococcus radiodurans R1 = ATCC 13939 = DSM 20539 pyrB; Escherichia coli K-12 pyrB; Fusobacterium nucleatum subsp. nucleatum ATCC 25586 A0ABN5J247; Halobacterium salinarum NRC-1 pyrB; Leishmania major Q4QEW6; Methanocaldococcus jannaschii DSM 2661 pyrB; Methanosarcina acetivorans C2A pyrB; Mycobacterium tuberculosis H37Rv pyrB; Oryza sativa Japonica Group PYRB; Plasmodium falciparum 3D7 PF3D7_1344800; Pseudomonas aeruginosa PAO1 pyrB; Pyrobaculum aerophilum str. IM2 pyrB; Saccharolobus solfataricus P2 pyrB; Streptomyces coelicolor A3(2) pyrB; Synechocystis sp. PCC 6803 substr. Kazusa pyrB; Thermotoga maritima MSB8 pyrBI
Followed by: step 3

(3) State transition
Inputs: carbamoyl-aspartate
Outputs: H2O + dihydroorotate
Catalysed by: Dihydrooratase
Followed by: step 4

(4) State transition
Inputs: O2 + dihydroorotate
Outputs: orotate + H2O2
Catalysed by: Dihydrooratate oxidase
Where:
  Dihydrooratate oxidase: family of Homo sapiens DHODH; Anopheles gambiae 1281078; Aquifex aeolicus VF5 pyrD; Arabidopsis thaliana PYRD; Aspergillus nidulans FGSC A4 ANIA_05909; Bacillus subtilis subsp. subtilis str. 168 pyrD; Caenorhabditis elegans dhod-1; Deinococcus radiodurans R1 = ATCC 13939 = DSM 20539 pyrD; Drosophila melanogaster Dhod; Escherichia coli K-12 pyrD; Fusobacterium nucleatum subsp. nucleatum ATCC 25586 pyrD; Halobacterium salinarum NRC-1 pyrD; Leishmania major Q4QEW7; Methanocaldococcus jannaschii DSM 2661 pyrD; Methanosarcina acetivorans C2A pyrD; Mus musculus Dhodh; Mycobacterium tuberculosis H37Rv pyrD; Oryza sativa Japonica Group PYRD; Pan troglodytes DHODH; Plasmodium falciparum 3D7 PFF0160c; Pseudomonas aeruginosa PAO1 pyrD; Pyrobaculum aerophilum str. IM2 PAE3263; Rattus norvegicus Dhodh; Saccharolobus solfataricus P2 pyrD; Saccharomyces cerevisiae S288C URA1; Schizosaccharomyces pombe 972h- ura3; Streptomyces coelicolor A3(2) pyrD; Synechocystis sp. PCC 6803 substr. Kazusa pyrD; Thermotoga maritima MSB8 pyrD
Followed by: step 5

(5) State transition
Inputs: orotate + PRPP
Outputs: orotidine-5-phosphate + PPi
Catalysed by: Orotate phosphoribosyltransferase
Where:
  Orotate phosphoribosyltransferase: family of Anopheles gambiae 1273997; Aquifex aeolicus VF5 pyrE; Bacillus subtilis subsp. subtilis str. 168 pyrE; Caenorhabditis elegans R12E2.11; Cryptococcus deneoformans JEC21 URA5; Deinococcus radiodurans R1 = ATCC 13939 = DSM 20539 pyrE; Drosophila melanogaster r-l; Escherichia coli K-12 pyrE; Fusobacterium nucleatum subsp. nucleatum ATCC 25586 A0ABN5J1S5; Halobacterium salinarum NRC-1 pyrE; Leishmania major LMJF_16_0550; Methanocaldococcus jannaschii DSM 2661 pyrE; Methanosarcina acetivorans C2A pyrE; Mycobacterium tuberculosis H37Rv pyrE; Neurospora crassa OR74A ura-5; Pseudomonas aeruginosa PAO1 pyrE; Pyrobaculum aerophilum str. IM2 pyrE; Saccharolobus solfataricus P2 pyrE; Saccharomyces cerevisiae S288C URA5, URA10; Schizosaccharomyces pombe 972h- ura5; Streptomyces coelicolor A3(2) pyrE; Synechocystis sp. PCC 6803 substr. Kazusa pyrE; Thermotoga maritima MSB8 pyrE; Yarrowia lipolytica CLIB122 URA5
Followed by: step 6

(6) State transition
Inputs: orotidine-5-phosphate
Outputs: UMP + CO2
Catalysed by: Orotidine-5-phosphate decarboxylase
Where:
  Orotidine-5-phosphate decarboxylase: family of Aspergillus nidulans FGSC A4 pyrG; Candida albicans SC5314 URA3; Methanocaldococcus jannaschii DSM 2661 pyrF; Methanosarcina acetivorans C2A pyrF; Mycosarcoma maydis PYR6; Saccharomyces cerevisiae S288C URA3; Schizosaccharomyces pombe 972h- ura4
Followed by: step 7

(7) State transition
Inputs: UMP + ATP
Outputs: UDP + ADP
Catalysed by: Uridylate kinase
Where:
  Uridylate kinase: family of Saccharomyces cerevisiae S288C URA6; Schizosaccharomyces pombe 972h- SPCC1795.05c

(8) State transition
Inputs: UDP + ATP
Outputs: ADP + UTP
Catalysed by: UDP kinase
Where:
  UDP kinase: family of Homo sapiens DSCAML1, NME1, NME3, NME2; Anopheles gambiae 1269986; Arabidopsis thaliana NDK1; Aspergillus nidulans FGSC A4 swoH; Bacillus subtilis subsp. subtilis str. 168 ndk; Bos taurus NME3; Caenorhabditis elegans ndk-1; Canis lupus familiaris DSCAML1; Chlamydia trachomatis D/UW-3/CX ndk; Danio rerio nme3, nme2b.2; Dictyostelium discoideum ndkC-1, ndkM; Drosophila melanogaster awd; Halobacterium salinarum NRC-1 ndk; Leishmania major A0ACM8PYU0; Macaca mulatta NME3; Methanocaldococcus jannaschii DSM 2661 ndk; Methanosarcina acetivorans C2A ndk; Mus musculus Nme1, Dscaml1, Nme2, Nme3; Mycobacterium tuberculosis H37Rv ndkA; Neurospora crassa OR74A ndk-1; Ornithorhynchus anatinus NME1; Oryza sativa Japonica Group NDKR, Os10g0563700; Pan troglodytes H2Q705, NME3, DSCAML1; Pseudomonas aeruginosa PAO1 ndk; Rattus norvegicus Nme1, Nme3, Nme2, Dscaml1; Saccharolobus solfataricus P2 ndk; Saccharomyces cerevisiae S288C YNK1; Schizosaccharomyces pombe 972h- ndk1; Streptomyces coelicolor A3(2) ndk; Synechocystis sp. PCC 6803 substr. Kazusa ndk; Trypanosoma brucei brucei TREU927 Tb11.01.7800

(9) State transition
Inputs: H2O + ATP + UTP + glutamine
Outputs: CTP + glutamate + ADP + PO4
Catalysed by: CTP synthase
Where:
  CTP synthase: family of Homo sapiens CTPS1, CTPS2; Aquifex aeolicus VF5 pyrG; Arabidopsis thaliana EMB2742, CTPS4, CTPS1, CTPS5; Bacillus subtilis subsp. subtilis str. 168 pyrG; Bos taurus CTPS2, CTPS1; Caenorhabditis elegans ctps-1; Canis lupus familiaris CTPS1, CTPS2; Chlamydia trachomatis D/UW-3/CX pyrG; Deinococcus radiodurans R1 = ATCC 13939 = DSM 20539 pyrG; Drosophila melanogaster Ctps; Escherichia coli K-12 pyrG; Giardia lamblia ATCC 50803 GL50803_0017587; Halobacterium salinarum NRC-1 pyrG; Macaca mulatta CTPS1, CTPS2; Methanocaldococcus jannaschii DSM 2661 pyrG; Methanosarcina acetivorans C2A pyrG; Monodelphis domestica LOC130454585; Mus musculus Ctps1, Ctps2; Mycobacterium tuberculosis H37Rv pyrG; Oryza sativa Japonica Group Os01g0654100; Pan troglodytes CTPS1, CTPS2; Plasmodium falciparum 3D7 PF3D7_1410200; Pseudomonas aeruginosa PAO1 pyrG; Pyrobaculum aerophilum str. IM2 pyrG; Rattus norvegicus Ctps1, Ctps2; Saccharolobus solfataricus P2 pyrG; Saccharomyces cerevisiae S288C URA8, URA7; Schizosaccharomyces pombe 972h- ura7; Streptomyces coelicolor A3(2) pyrG; Synechocystis sp. PCC 6803 substr. Kazusa pyrG; Thermotoga maritima MSB8 pyrG; Trypanosoma brucei brucei TREU927 TB927.1.1240

(10) State transition
Inputs: CTP + ADP
Outputs: ATP + CDP
Catalysed by: CDP kinase
Where:
  CDP kinase: family of Homo sapiens NME4, NME1, NME3, NME2; Anopheles gambiae 1269986; Arabidopsis thaliana NDK4, NDK1, NDPK3, NDPK2; Aspergillus nidulans FGSC A4 swoH; Bacillus subtilis subsp. subtilis str. 168 ndk; Bos taurus NME3; Caenorhabditis elegans ndk-1; Chlamydia trachomatis D/UW-3/CX ndk; Danio rerio nme3, nme2b.2; Dictyostelium discoideum ndkC-1, ndkM; Drosophila melanogaster awd; Halobacterium salinarum NRC-1 ndk; Leishmania major A0ACM8PYU0; Macaca mulatta NME3; Methanocaldococcus jannaschii DSM 2661 ndk; Methanosarcina acetivorans C2A ndk; Mus musculus Nme4, Nme1, Nme2, Nme3; Mycobacterium tuberculosis H37Rv ndkA; Neurospora crassa OR74A ndk-1; Ornithorhynchus anatinus NME1; Oryza sativa Japonica Group NDKR, Os10g0563700; Pan troglodytes H2Q705, NME3; Pseudomonas aeruginosa PAO1 ndk; Rattus norvegicus Nme1, Nme3, Nme2; Saccharolobus solfataricus P2 ndk; Saccharomyces cerevisiae S288C YNK1; Schizosaccharomyces pombe 972h- ndk1; Streptomyces coelicolor A3(2) ndk; Synechocystis sp. PCC 6803 substr. Kazusa ndk; Trypanosoma brucei brucei TREU927 Tb11.01.7800

Participating genes (10): CAD, CPS1, CTPS1, CTPS2, DHODH, DSCAML1, NME1, NME2, NME3, NME4

Name of the pathway: De novo pyrimidine ribonucleotides biosythesis
PANTHER Pathway P02740

The de novo biosynthesis of pyrimidine ribonucleotides, the monomeric units of RNA.
Website=www.biocyc.org/Ecoli/Pathways/
Reference: Voet and Voet (textbook) Biochemistry